Organism: Homo sapiens

Complexes listed under this subunit:
- NDP x2, [this subunit] [PDB; PDB:5cl1, PDB:5bqc, PDB:5bqe]
- [this subunit] x4 [PDB; PDB:5bpq, PDB:5bpb, PDB:5uwg, PDB:5cm4]

Subunit: FZD4